Pathway figure: Gene association network (GAN) 3 in lung
Paper: Benzo  pyrene-induced DNA adducts and gene expression profiles in target and non-target organs for carcinogenesis in mice. Jie Zuo, et al. BMC Genomics. 2014;15(1):880. PMC4209037, Figure 3
Automatic matches of the figure's words to Homo sapiens gene names (unchecked): SMURF2, SKIL, DAZAP2, PPL, EEF1G, ECSIT, FUCA1

Caption: Gene association network (GAN) 3 in lung. The network was generated with 791 BaP-significantly modulated genes by Ingenuity Pathway Analysis (IPA). (A) shows 28 BaP-modulated genes. The gene-gene interactions reveal that NFκb can be regulated by 10 genes (Ecsit, Gpam, Ddost, Cops3, Birc4, Otud7b, Nedd4, Ube2, Btrc and Rnf7) and it may regulate other 3 genes (Fuca1, Cyb5r3 and Ccnd2). It also shows that core genes NFκb and Ube give central roles for the network functions protein synthesis and post-translational modification. Up-regulated genes are shown in red; down-regulated genes are shown in green. (B) the descriptions of interactions and transcriptional factors.
